Pathway figure: Gene networks comprised of SNPs and their associated drought-related gene expression and metabolite level phenotypes
Paper: Exploring the genetic basis of gene transcript abundance and metabolite levels in loblolly pine (Pinus taeda L.) using association mapping and network construction. Mengmeng Lu, et al. BMC Genet. 2018;19:100. PMC6219081, F5

Caption: Gene networks comprised of SNPs and their associated drought-related gene expression and metabolite level phenotypes. Blue dot nodes represent SNPs. Details of the SNPs and the genes containing them are presented in Table . The blue dot nodes 13, 20, 57, 70, and 78 with a larger size represent the SNPs that reside in transcription factor (TF) genes. The yellow dot nodes represent genes, for which expression level was used as a phenotype trait in the SNP association analysis. The pink dot nodes represent metabolites, for which concentration level was used as a phenotype trait in the SNP association analysis. The grey and red edges represent SNP-gene-expression and SNP-metabolite-level associations, respectively. The purple edges represent SNP-SNP interactions that significantly impact the phenotypes. Expressed genes in the network include drought signaling genes (ABI1, NCED, and RPK1), drought-responsive TF genes (NAC1, RAP2.1, RAP2.4, and ATAF-1), late embryogenesis abundant protein genes (PtEMB3–4), phenylpropanoid pathway gene (ANR)
